# GPR68-LPAR2 complex

Organism: Homo sapiens
Source: CORUM
Cell line: HEK293 cells
Purification: beta galactosidase complementation
Reference: PMID 17023202

Subunits (2):
- LPAR2 (lysophosphatidic acid receptor 2): Lysophosphatidic acid receptor 2
- GPR68 (G protein-coupled receptor 68): Ovarian cancer G-protein coupled receptor 1

Synonyms: OGR1-LPAR2 complex
Functions: G protein-coupled receptor signaling pathway; lysophosphatidic acid receptor activity
